Class: ligand-gated ion channel

Ligands:
Endogenous: ATP (agonist; pEC50 6.3; human; PMID 12213051)
Endogenous: ATP (agonist; pEC50 6.0; mouse; PMID 12213051)
Approved drug: amlodipine (allosteric modulator, negative; human; PMID 35335209)
Approved drug: ivermectin (allosteric modulator, positive, selective; pEC50 6.6; rat; PMID 10460235)
Approved drug: nimodipine (allosteric modulator, positive; human; PMID 35335209)
Approved drug: paroxetine (antagonist; pIC50 5.0-6.0; human; PMID 23253448, 26686393)
αβ-meATP (agonist; human)
αβ-meATP (agonist, partial agonist; pEC50 5.2; mouse; PMID 10694247)
αβ-meATP (agonist, partial agonist; pEC50 4.7; human; PMID 10694247)
ATP (agonist; pEC50 5.9; human; PMID 10694247)
ATP (agonist; pEC50 5.6; mouse; PMID 10694247)
ATP (agonist; pEC50 5.3; rat; PMID 10694247)
BzATP (agonist; human)
5-BDBD (antagonist; pIC50 5.0-6.0; human; PMID 23253448, 26686393)
BAY-1797 (antagonist; pIC50 7.0; human; PMID 31746599)
BX-430 (antagonist; pIC50 5.0-6.0; human; PMID 23253448, 26686393)
NP-1815-PX (antagonist; pIC50 6.6; human; PMID 27576299)
PPADS (antagonist; pIC50 5.0; mouse; PMID 10694247)
PPADS (antagonist; pIC50 5.0; human; PMID 10694247)
PSB-12054 (antagonist; pIC50 6.7; human; PMID 23075067)
PSB-12062 (antagonist; pIC50 5.0-6.0; human; PMID 23253448, 26686393)

Target: P2X4
Family: P2X receptors
Genes: human P2RX4; mouse P2rx4; rat P2rx4